Curated chemical-gene interactions, Comparative Toxicogenomics Database
Organism: organism not stated

The compound binds to protein:
- OPRM1 (PMID 15897523)

The compound results in increased activity of protein:
- OPRM1 (PMID 35072756)

Interactions in context:
- CYP3A4 protein results in increased metabolism of the compound (PMID 18294936)
- the compound binds to and results in decreased activity of OPRK1 protein (PMID 10630350, 10862807, 16401652)
- the compound binds to and affects the activity of OPRM1 protein (PMID 10862807)
- the compound binds to and results in increased activity of OPRM1 protein (PMID 15966752, 16401652, 18604522)

Effects on cell and tissue processes:
- the compound results in decreased cell population proliferation, in Neurons (PMID 24321744)
- the compound results in decreased neuron differentiation, in Neurons (PMID 24321744)

Compound: Buprenorphine (MeSH D002047)
